disodium (R,R)-5-(2-((2-(3-chlorophenyl)-2-hydroxyethyl)-amino)propyl)-1,3-benzodioxole-2,3-dicarboxylate
Canis lupus familiaris, Comparative Toxicogenomics Database, MeSH C076126

Effects on cell and tissue processes:
- disodium (R,R)-5-(2-((2-(3-chlorophenyl)-2-hydroxyethyl)-amino)propyl)-1,3-benzodioxole-2,3-dicarboxylate results in increased lipid catabolic process, in Adipocytes, White (PMID 10344530)
